Type: synthetic organic

Targets:
- fms related receptor tyrosine kinase 3 [FLT3] (inhibitor, inhibition; pKd 9.1; human; PMID 22037378)
- fms related receptor tyrosine kinase 3 [FLT3] (inhibitor, inhibition; pKi 6.9; human; PMID 18820131)
- fms related receptor tyrosine kinase 3 [FLT3] (inhibitor, inhibition; pIC50 6.3; human; PMID 17638907)
- kinase insert domain receptor [KDR] (inhibitor, inhibition; pIC50 6.8; human; PMID 17638907)
- KIT proto-oncogene, receptor tyrosine kinase [KIT] (inhibitor, inhibition; pIC50 6.3; human; PMID 17638907)
- large tumor suppressor kinase 1 [LATS1] (inhibitor, inhibition; pKd 6.3; human; PMID 22037378)
- large tumor suppressor kinase 2 [LATS2] (inhibitor, inhibition; pKd 5.5; human; PMID 22037378)
- ret proto-oncogene [RET] (inhibitor, inhibition; pIC50 6.1; human; PMID 17638907)

Ligand: AST-487